# ribosome modulation factor (rmf, PA3049)

Organism: Pseudomonas aeruginosa PAO1
Location: Unknown
General function: cellular protein metabolic process, negative regulation of translation

## Gene Ontology
Process: cellular protein metabolic process; negative regulation of translation